Organism: Escherichia coli K-12 MG1655
Location: Cell inner membrane; Multi-pass membrane protein (Probable)
General function: Carbohydrate transport and metabolism
Specific function: Part of the tripartite ATP-independent periplasmic (TRAP) transport system yiaMNO involved in the uptake of 2,3- diketo-L-gulonate

Metabolites:
2,3-Diketo-L-gulonate; Hydrogen ion; L-Threo-2-pentulose

Gene Ontology:
Component: cell part; integral to membrane; intrinsic to membrane; membrane part

References:
PMID 9278503, PMID 16738553, PMID 14668138, PMID 15870475, PMID 16397293, PMID 8041620, PMID 16385129

Protein: 2,3-diketo-L-gulonate TRAP transporter large permease protein yiaN (yiaN, b3578, UniProt P37675)